Organism: Homo sapiens

Regulation collected from pathway and interaction resources:
1. Signalling regulators without a cited paper, each activates [this gene product]: LYN [Wang]
2. Binding partners, no direction known: MRPL38 [HINT, HuRI, IntAct; PMID 25278503, 28892042, 30962385, 32737313, 32812867, 33243891, 33602856, 33910005, 33961781, 34127662, 34135318, 34135319, 34135320, 34315873, 34609277, 35177605, 35676484, 37141370, 37503168, 38042949, 32296183]

Intercellular roles and location: ecm, intracellular

Target: MRPL18
Identifier: Q9H0U6
Protein name: Large ribosomal subunit protein uL18m